Purine catabolism in Streptomyces coelicolor A3(2)
Subsystem of Sco-GEM, a genome-scale metabolic model of Streptomyces coelicolor A3(2). It holds 2 reactions and 2 genes.
The model file names no subsystems; reactions are grouped by the subsystem or pathway that their identifiers have in BiGG, VMH, KEGG or MetaCyc, so a group may be only a fragment of its pathway.

1. 5-hydroxyisourate amidohydrolase, EC 3.5.2.17
   5-Hydroxyisourate + H2O => H+ + 5-Hydroxy-2-oxo-4-ureido-2,5-dihydro-1H-imidazole-5-carboxylate  (cytoplasm)
   Genes: SC2G5.31

2. 5-hydroxy-2-oxo-4-ureido-2,5-dihydro-1H-imidazole-5-carboxylate carboxy-lyase [(S)-allantoin-forming], EC 4.1.1.97
   H+ + 5-Hydroxy-2-oxo-4-ureido-2,5-dihydro-1H-imidazole-5-carboxylate => Allantoin + CO2  (cytoplasm)
   Genes: SC2G5.30